# ACOX1 deficiency
KEGG variant 51v1, Homo sapiens
Type: 
Gene: ACOX1  acyl-CoA oxidase 1

Variations:
* mutations; OmimVar: 609751

References:
* Suzuki Y et al. Peroxisomal acyl CoA oxidase deficiency. J Pediatr 140:128-30 (2002) doi:10.1067/mpd.2002.120511
